# MTAP
Organism: Homo sapiens
Identifier: Q13126
Protein name: S-methyl-5'-thioadenosine phosphorylase

Regulation collected from pathway and interaction resources:
- MYC (Myc proto-oncogene protein) activates MTAP [SPIKE; PMID 17093053]
- NFYA+NFYB+NFYC complex activates MTAP [SPIKE; PMID 15647281]
- AR (Androgen receptor) regulates transcription of MTAP [HTRIdb; PMID 20610535]
- CTNNB1 (Catenin beta-1) induces transcription of MTAP [TFactS; PMID 15492751]
- FOXP3 (Forkhead box protein P3) regulates transcription of MTAP [HTRIdb; PMID 20554955]
- hsa-miR-21 targets the mRNA of MTAP [miRTarBase, miRecords; PMID 19013014]
- Binding partners, no direction known: MYLIP [HPRD, SPIKE; PMID 12826659, 16189514]

Intercellular roles and location: intracellular